Curated chemical-gene interactions, Comparative Toxicogenomics Database
Organism: Rattus norvegicus

The compound results in increased secretion of protein:
- Il1b, Il6, S100b, Tnf (PMID 23284918)

The compound affects the activity of protein:
- Casp3 (PMID 12654341)
- Nadsyn1 (PMID 15147502)

The compound results in decreased expression of protein:
- Prl (PMID 17119344)
- Slc1a1 (PMID 26318273)

The compound results in increased expression of protein:
- Rela (PMID 23284918)
- Slc1a1 (PMID 26318273)

The compound results in increased expression of mRNA:
- Clu (PMID 11592597)

The compound results in decreased activity of protein:
- Glul (PMID 26318273)

The compound results in increased activity of protein:
- Glul (PMID 26318273)

The compound results in increased phosphorylation of protein:
- Map2 (PMID 15893642)

The compound results in decreased secretion of protein:
- Prl (PMID 17119344)

Interactions in context:
- [Methionine Sulfoximine results in decreased activity of GLUL protein] which results in increased abundance of the compound (PMID 19619585)
- Resveratrol inhibits the reaction [the compound results in decreased activity of GLUL protein] (PMID 26318273)
- zinc protoporphyrin inhibits the reaction [Resveratrol inhibits the reaction [the compound results in decreased activity of GLUL protein]] (PMID 26318273)
- the compound inhibits the reaction [GRM1 protein results in increased phosphorylation of MAP2 protein] (PMID 15893642)
- the compound inhibits the reaction [GRM5 protein results in increased phosphorylation of MAP2 protein] (PMID 15893642)
- 2-(2-amino-3-methoxyphenyl)-4H-1-benzopyran-4-one inhibits the reaction [the compound results in increased secretion of IL1B protein] (PMID 23284918)
- N-(2-(4-bromocinnamylamino)ethyl)-5-isoquinolinesulfonamide inhibits the reaction [the compound results in increased secretion of IL1B protein] (PMID 23284918)
- Resveratrol inhibits the reaction [the compound results in increased secretion of IL1B protein] (PMID 23284918)
- 2-(2-amino-3-methoxyphenyl)-4H-1-benzopyran-4-one inhibits the reaction [the compound results in increased secretion of IL6 protein] (PMID 23284918)
- N-(2-(4-bromocinnamylamino)ethyl)-5-isoquinolinesulfonamide inhibits the reaction [the compound results in increased secretion of IL6 protein] (PMID 23284918)
- Resveratrol inhibits the reaction [the compound results in increased secretion of IL6 protein] (PMID 23284918)
- the compound inhibits the reaction [1-amino-1,3-dicarboxycyclopentane results in increased phosphorylation of MAP2 protein] (PMID 15893642)
- the compound inhibits the reaction [3,5-dihydroxyphenylglycine results in increased phosphorylation of MAP2 protein] (PMID 15893642)
- the compound inhibits the reaction [azetidine-2,4-dicarboxylic acid results in increased phosphorylation of MAP2 protein] (PMID 15893642)
- the compound inhibits the reaction [NPPC protein binds to NPR2 protein] (PMID 18222015)
- the compound inhibits the reaction [NPPC protein results in increased chemical synthesis of Cyclic GMP] (PMID 18222015)
- the compound inhibits the reaction [NPPC protein results in increased uptake of Calcium] (PMID 18222015)
- PARP1 protein affects the susceptibility to the compound (PMID 15147502)
- PRKG1 protein affects the susceptibility to the compound (PMID 19393034)
- Resveratrol inhibits the reaction [the compound results in increased expression of RELA protein] (PMID 23284918)
- [Hydrochloric Acid results in increased expression of RHCG protein] which results in increased secretion of the compound (PMID 16144966)
- 2-(2-amino-3-methoxyphenyl)-4H-1-benzopyran-4-one inhibits the reaction [the compound results in increased secretion of S100B protein] (PMID 23284918)
- [Furosemide results in decreased activity of SLC12A2 protein] affects the reaction [Thioctic Acid inhibits the reaction [the compound results in increased secretion of S100B protein]] (PMID 23880158)
- [Furosemide results in decreased activity of SLC12A2 protein] inhibits the reaction [the compound results in increased secretion of S100B protein] (PMID 23880158)
- N-(2-(4-bromocinnamylamino)ethyl)-5-isoquinolinesulfonamide inhibits the reaction [the compound results in increased secretion of S100B protein] (PMID 23284918)
- Resveratrol inhibits the reaction [the compound results in increased secretion of S100B protein] (PMID 23284918)
- Thioctic Acid inhibits the reaction [the compound results in increased secretion of S100B protein] (PMID 23880158)
- [Furosemide results in decreased activity of SLC12A2 protein] promotes the reaction [Thioctic Acid results in decreased activity of the compound] (PMID 23880158)
- [Furosemide results in decreased activity of SLC12A2 protein] which results in decreased susceptibility to the compound (PMID 23880158)
- [Furosemide results in decreased activity of SLC12A2 protein] which results in increased activity of the compound (PMID 23880158)
- Resveratrol inhibits the reaction [the compound results in decreased expression of SLC1A1 protein] (PMID 26318273)
- the compound inhibits the reaction [SLC9A2 protein results in increased uptake of Sodium] (PMID 10958346)
- 2-(2-amino-3-methoxyphenyl)-4H-1-benzopyran-4-one inhibits the reaction [the compound results in increased secretion of TNF protein] (PMID 23284918)
- N-(2-(4-bromocinnamylamino)ethyl)-5-isoquinolinesulfonamide inhibits the reaction [the compound results in increased secretion of TNF protein] (PMID 23284918)
- Resveratrol inhibits the reaction [the compound results in increased secretion of TNF protein] (PMID 23284918)

Effects on cell and tissue processes:
- [Ammonium Chloride results in decreased ammonium homeostasis] which results in increased abundance of the compound, in Serum (PMID 30508503)
- chrysin inhibits the reaction [[Thioacetamide results in decreased ammonium homeostasis] which results in increased abundance of the compound], in Serum (PMID 30500344)
- [Thioacetamide affects ammonium homeostasis] which results in increased abundance of the compound, in Serum (PMID 33522075)
- [Thioacetamide results in decreased ammonium homeostasis] which results in increased abundance of the compound, in Serum (PMID 30500344)
- the compound results in decreased cell population proliferation, in Cerebellum, Neurons, Cells, Cultured (PMID 26003724)
- the compound affects cellular calcium ion homeostasis, in Cerebellum, Neurons, Cells, Cultured (PMID 33404927)
- the compound affects cellular response to ammonium ion, in Astrocytes, Cell Line (PMID 23284918)
- Resveratrol inhibits the reaction [the compound affects cellular response to ammonium ion], in Astrocytes, Cell Line (PMID 23284918)
- the compound affects cellular response to toxic substance, in Astrocytes, Cell Line (PMID 23284918)
- Resveratrol inhibits the reaction [the compound affects cellular response to toxic substance], in Astrocytes, Cell Line (PMID 23284918)
- the compound results in decreased glutathione biosynthetic process, in Cerebellum, Neurons, Cells, Cultured (PMID 26003724)
- Resveratrol inhibits the reaction [the compound results in decreased glutathione biosynthetic process], in Cerebellum, Neurons, Cells, Cultured (PMID 26003724)
- Thioctic Acid inhibits the reaction [the compound results in decreased glutathione biosynthetic process], in Cerebellum, Neurons, Cells, Cultured (PMID 26003724)
- zinc protoporphyrin inhibits the reaction [Resveratrol inhibits the reaction [the compound results in decreased glutathione biosynthetic process]], in Cerebellum, Neurons, Cells, Cultured (PMID 26003724)
- zinc protoporphyrin inhibits the reaction [Thioctic Acid inhibits the reaction [the compound results in decreased glutathione biosynthetic process]], in Cerebellum, Neurons, Cells, Cultured (PMID 26003724)
- the compound results in increased glutathione metabolic process, in Astrocytes, Cell Line, Tumor (PMID 26318273)
- [the compound results in increased glutathione metabolic process] which results in decreased abundance of Glutathione, in Astrocytes, Cell Line, Tumor (PMID 26318273)
- Resveratrol inhibits the reaction [the compound results in increased glutathione metabolic process], in Astrocytes, Cell Line, Tumor (PMID 26318273)
- Resveratrol inhibits the reaction [[the compound results in increased glutathione metabolic process] which results in decreased abundance of Glutathione], in Astrocytes, Cell Line, Tumor (PMID 26318273)
- zinc protoporphyrin inhibits the reaction [Resveratrol inhibits the reaction [the compound results in increased glutathione metabolic process]], in Astrocytes, Cell Line, Tumor (PMID 26318273)
- zinc protoporphyrin inhibits the reaction [Resveratrol inhibits the reaction [[the compound results in increased glutathione metabolic process] which results in decreased abundance of Glutathione]], in Astrocytes, Cell Line, Tumor (PMID 26318273)
- [fipronil results in increased L-alanine oxidation to D-lactate and ammonia] which results in increased abundance of the compound, in Liver (PMID 25943759)
- the compound results in increased positive regulation of glutamate secretion, in Astrocytes, Cell Line, Tumor (PMID 26318273)
- Furosemide inhibits the reaction [the compound results in increased positive regulation of glutamate secretion], in Astrocytes, Cell Line, Tumor (PMID 26318273)
- Resveratrol inhibits the reaction [the compound results in increased positive regulation of glutamate secretion], in Astrocytes, Cell Line, Tumor (PMID 26318273)
- 2-(2-amino-3-methoxyphenyl)-4H-1-benzopyran-4-one inhibits the reaction [the compound affects positive regulation of interleukin-1 beta production], in Astrocytes, Cell Line (PMID 23284918)
- the compound affects positive regulation of interleukin-1 beta production, in Astrocytes, Cell Line (PMID 23284918)
- N-(2-(4-bromocinnamylamino)ethyl)-5-isoquinolinesulfonamide inhibits the reaction [the compound affects positive regulation of interleukin-1 beta production], in Astrocytes, Cell Line (PMID 23284918)
- Resveratrol inhibits the reaction [the compound affects positive regulation of interleukin-1 beta production], in Astrocytes, Cell Line (PMID 23284918)
- 2-(2-amino-3-methoxyphenyl)-4H-1-benzopyran-4-one inhibits the reaction [the compound affects positive regulation of interleukin-6 production], in Astrocytes, Cell Line (PMID 23284918)
- the compound affects positive regulation of interleukin-6 production, in Astrocytes, Cell Line (PMID 23284918)
- N-(2-(4-bromocinnamylamino)ethyl)-5-isoquinolinesulfonamide inhibits the reaction [the compound affects positive regulation of interleukin-6 production], in Astrocytes, Cell Line (PMID 23284918)
- Resveratrol inhibits the reaction [the compound affects positive regulation of interleukin-6 production], in Astrocytes, Cell Line (PMID 23284918)
- the compound results in decreased positive regulation of L-glutamate import across plasma membrane, in Astrocytes, Cell Line, Tumor (PMID 26318273)
- Furosemide inhibits the reaction [the compound results in decreased positive regulation of L-glutamate import across plasma membrane], in Astrocytes, Cell Line, Tumor (PMID 26318273)
- Resveratrol inhibits the reaction [the compound results in decreased positive regulation of L-glutamate import across plasma membrane], in Astrocytes, Cell Line, Tumor (PMID 26318273)
- zinc protoporphyrin inhibits the reaction [Resveratrol inhibits the reaction [the compound results in decreased positive regulation of L-glutamate import across plasma membrane]], in Astrocytes, Cell Line, Tumor (PMID 26318273)
- the compound results in decreased positive regulation of P-type sodium:potassium-exchanging transporter activity, in Astrocytes, Cell Line, Tumor (PMID 26318273)
- Resveratrol inhibits the reaction [the compound results in decreased positive regulation of P-type sodium:potassium-exchanging transporter activity], in Astrocytes, Cell Line, Tumor (PMID 26318273)
- the compound affects positive regulation of reactive oxygen species biosynthetic process, in Astrocytes, Cell Line (PMID 23284918)
- Resveratrol inhibits the reaction [the compound affects positive regulation of reactive oxygen species biosynthetic process], in Astrocytes, Cell Line (PMID 23284918)
- 2-(2-amino-3-methoxyphenyl)-4H-1-benzopyran-4-one inhibits the reaction [the compound affects positive regulation of tumor necrosis factor production], in Astrocytes, Cell Line (PMID 23284918)
- the compound affects positive regulation of tumor necrosis factor production, in Astrocytes, Cell Line (PMID 23284918)
- N-(2-(4-bromocinnamylamino)ethyl)-5-isoquinolinesulfonamide inhibits the reaction [the compound affects positive regulation of tumor necrosis factor production], in Astrocytes, Cell Line (PMID 23284918)
- Resveratrol inhibits the reaction [the compound affects positive regulation of tumor necrosis factor production], in Astrocytes, Cell Line (PMID 23284918)
- the compound results in increased reactive oxygen species metabolic process, in Cerebellum, Neurons, Cells, Cultured (PMID 26003724)
- Resveratrol inhibits the reaction [the compound results in increased reactive oxygen species metabolic process], in Cerebellum, Neurons, Cells, Cultured (PMID 26003724)
- Thioctic Acid inhibits the reaction [the compound results in increased reactive oxygen species metabolic process], in Cerebellum, Neurons, Cells, Cultured (PMID 26003724)
- zinc protoporphyrin inhibits the reaction [Resveratrol inhibits the reaction [the compound results in increased reactive oxygen species metabolic process]], in Cerebellum, Neurons, Cells, Cultured (PMID 26003724)
- zinc protoporphyrin inhibits the reaction [Thioctic Acid inhibits the reaction [the compound results in increased reactive oxygen species metabolic process]], in Cerebellum, Neurons, Cells, Cultured (PMID 26003724)
- the compound affects response to oxidative stress, in Cerebral Cortex (PMID 16773471)
- the compound affects response to oxidative stress, in Astrocytes, Cell Line (PMID 23284918)
- the compound affects response to oxidative stress, in Brain, Astrocytes, Cells, Cultured (PMID 23284918)
- Resveratrol inhibits the reaction [the compound affects response to oxidative stress], in Astrocytes, Cell Line (PMID 23284918)
- Resveratrol inhibits the reaction [the compound affects response to oxidative stress], in Brain, Astrocytes, Cells, Cultured (PMID 23284918)

Compound: Ammonia (MeSH D000641)
